MNXR169533: N-terminal L-serine N(alpha)-acetyltransferase NatD

Reaction: N-terminal L-seryl-[histone H2A] + acetyl-CoA = N-terminal N(alpha)-acetyl-L-seryl-[histone H2A] + CoA
Not balanced or not checked.
Compounds:
- N-terminal L-seryl-[histone H2A] (MNXM1090550; rheaG:12742)
- acetyl-CoA (MNXM1104266; chebi:57288), C23H34N7O17P3S, charge -4, SMILES CC(=O)SCCNC(=O)CCNC(=O)[C@H](O)C(C)(C)COP(=O)([O-])OP(=O)([O-])OC[C@H]1O[C@@H](N2C=NC3=C2N=CN=C3N)[C@H](O)[C@@H]1OP(=O)([O-])[O-]
- N-terminal N(alpha)-acetyl-L-seryl-[histone H2A] (MNXM1090552; rheaG:12744)
- CoA (MNXM727276; chebi:57287), C21H32N7O16P3S, charge -4, SMILES CC(C)(COP(=O)([O-])OP(=O)([O-])OC[C@H]1O[C@@H](N2C=NC3=C2N=CN=C3N)[C@H](O)[C@@H]1OP(=O)([O-])[O-])[C@@H](O)C(=O)NCCC(=O)NCCS
EC numbers: 2.3.1.257 (N-terminal L-serine N(alpha)-acetyltransferase NatD)

The same reaction in each source database:
- Rhea 50600: N-terminal L-seryl-[histone H2A] + acetyl-CoA = N-terminal N(alpha)-acetyl-L-seryl-[histone H2A] + CoA + H(+)
